EC 4.1.1.49: phosphoenolpyruvate carboxykinase (ATP)

Reaction catalysed:
- oxaloacetate + ATP = phosphoenolpyruvate + ADP + CO2
Other names: PEP carboxykinase; PEPCK; phosphoenolpyruvate carboxykinase; phosphoenolpyruvate carboxylase; phosphopyruvate carboxylase
Class: Lyases (EC 4.-.-.-) > Carbon-carbon lyases (EC 4.1.-.-) > Carboxy-lyases (EC 4.1.1.-)
Rhea reactions: oxaloacetate + ATP = phosphoenolpyruvate + ADP + CO2 (RHEA:18617)
Cofactors recorded on its proteins: Mn(2+) (271)
Pathways recorded on its proteins:
- Carbohydrate biosynthesis; gluconeogenesis (286)

Swiss-Prot proteins (286 in 282 organisms):
- Actinobacillus pleuropneumoniae serotype 3 (strain JL03): pckA (B0BP80)
- Actinobacillus pleuropneumoniae serotype 5b (strain L20): pckA (A3N0G0)
- Actinobacillus pleuropneumoniae serotype 7 (strain AP76): pckA (B3H1D9)
- Actinobacillus succinogenes (strain ATCC 55618 / DSM 22257 / CCUG 43843 / 130Z): pckA (A6VKV4)
- Aeropyrum pernix (strain ATCC 700893 / DSM 11879 / JCM 9820 / NBRC 100138 / K1): pckA (Q9YG68)
- Afipia carboxidovorans (strain ATCC 49405 / DSM 1227 / KCTC 32145 / OM5) (Oligotropha carboxidovorans): pckA (B6JJT0)
- Agathobacter rectalis (strain ATCC 33656 / DSM 3377 / JCM 17463 / KCTC 5835 / VPI 0990) (Eubacterium rectale): pckA (C4ZBL1)
- Agrobacterium fabrum (strain C58 / ATCC 33970) (Agrobacterium tumefaciens (strain C58)): pckA (Q8UJ94)
- Aliivibrio fischeri (strain ATCC 700601 / ES114) (Vibrio fischeri): pckA (Q5E1X3)
- Aliivibrio fischeri (strain MJ11) (Vibrio fischeri): pckA (B5FCE7)
- Aliivibrio salmonicida (strain LFI1238) (Vibrio salmonicida (strain LFI1238)): pckA (B6EGP7)
- Alkaliphilus oremlandii (strain OhILAs) (Clostridium oremlandii (strain OhILAs)): pckA (A8MEV2)
- Amoebophilus asiaticus (strain 5a2): pckA (B3ET45)
- Anaerobiospirillum succiniciproducens: pckA (O09460)
- Arabidopsis thaliana (Mouse-ear cress): PCK1 (Q9T074), PCK2 (B5X574)
- Aspergillus nidulans (strain FGSC A4 / ATCC 38163 / CBS 112.46 / NRRL 194 / M139) (Emericella nidulans): acuF (Q96UL8)
- Azobacteroides pseudotrichonymphae genomovar. CFP2: pckA (B6YRN4)
- Azorhizobium caulinodans (strain ATCC 43989 / DSM 5975 / JCM 20966 / LMG 6465 / NBRC 14845 / NCIMB 13405 / ORS 571): pckA (A8ILP8)
- Bacillus anthracis: pckA (Q81KH8)
- Bacillus anthracis (strain A0248): pckA (C3PCC6)
- Bacillus cereus (strain 03BB102): pckA (C1EW38)
- Bacillus cereus (strain AH187): pckA (B7HSV7)
- Bacillus cereus (strain AH820): pckA (B7JT33)
- Bacillus cereus (strain ATCC 10987 / NRS 248): pckA (Q72YV4)
- Bacillus cereus (strain ATCC 14579 / DSM 31 / CCUG 7414 / JCM 2152 / NBRC 15305 / NCIMB 9373 / NCTC 2599 / NRRL B-3711): pckA (Q816Q7)
- Bacillus cereus (strain B4264): pckA (B7H9C8)
- Bacillus cereus (strain G9842): pckA (B7IL29)
- Bacillus cereus (strain Q1): pckA (B9J266)
- Bacillus cereus (strain ZK / E33L): pckA (Q632S4)
- Bacillus cytotoxicus (strain DSM 22905 / CIP 110041 / 391-98 / NVH 391-98): pckA (A7GU41)
- Bacillus licheniformis (strain ATCC 14580 / DSM 13 / JCM 2505 / CCUG 7422 / NBRC 12200 / NCIMB 9375 / NCTC 10341 / NRRL NRS-1264 / Gibson 46): pckA (Q65FV7)
- Bacillus mycoides (strain KBAB4) (Bacillus weihenstephanensis): pckA (A9VLC7)
- Bacillus pumilus (strain SAFR-032): pckA (A8FGH8)
- Bacillus subtilis (strain 168): pckA (P54418)
- Bacillus thuringiensis (strain Al Hakam): pckA (A0RJZ8)
- Bacillus thuringiensis subsp. konkukian (strain 97-27): pckA (Q6HCB3)
- Bacillus velezensis (strain DSM 23117 / BGSC 10A6 / LMG 26770 / FZB42) (Bacillus amyloliquefaciens subsp. plantarum): pckA (A7Z7Z0)
- Bacteroides fragilis (strain ATCC 25285 / DSM 2151 / CCUG 4856 / JCM 11019 / LMG 10263 / NCTC 9343 / Onslow / VPI 2553 / EN-2): pckA (Q5L7N5)
- Bacteroides fragilis (strain YCH46): pckA (Q64MV4)
- Bacteroides thetaiotaomicron (strain ATCC 29148 / DSM 2079 / JCM 5827 / CCUG 10774 / NCTC 10582 / VPI-5482 / E50): pckA (Q8A414)
- Baumannia cicadellinicola subsp. Homalodisca coagulata: pckA (Q1LU72)
- Bradyrhizobium diazoefficiens (strain JCM 10833 / BCRC 13528 / IAM 13628 / NBRC 14792 / USDA 110): pckA (Q89BK7)
- Bradyrhizobium sp. (strain BTAi1 / ATCC BAA-1182): pckA (A5EST5)
- Bradyrhizobium sp. (strain ORS 278): pckA (A4YL90)
- Brevibacillus brevis (strain 47 / JCM 6285 / NBRC 100599): pckA (C0ZL09)
- Brucella anthropi (strain ATCC 49188 / DSM 6882 / CCUG 24695 / JCM 21032 / LMG 3331 / NBRC 15819 / NCTC 12168 / Alc 37) (Ochrobactrum anthropi): pckA (A6WX47)
- Brucella canis (strain ATCC 23365 / NCTC 10854 / RM-666): pckA (A9M9S3)
- Brucella melitensis biotype 1 (strain ATCC 23456 / CCUG 17765 / NCTC 10094 / 16M): pckA (Q8YE41)
- Brucella suis biovar 1 (strain 1330): pckA (Q8FY05)
- Caldanaerobacter subterraneus subsp. tengcongensis (strain DSM 15242 / JCM 11007 / NBRC 100824 / MB4) (Thermoanaerobacter tengcongensis): pckA (Q8R943)
- Campylobacter jejuni (strain RM1221): pckA (Q5HUM7)
- Campylobacter jejuni subsp. doylei (strain ATCC BAA-1458 / RM4099 / 269.97): pckA (A7H3B9)
- Campylobacter jejuni subsp. jejuni serotype O:2 (strain ATCC 700819 / NCTC 11168): pckA (Q9PP01)
- Campylobacter jejuni subsp. jejuni serotype O:23/36 (strain 81-176): pckA (A1VZR5)
- Campylobacter jejuni subsp. jejuni serotype O:6 (strain 81116 / NCTC 11828): pckA (A8FLY1)
- Campylobacter lari (strain RM2100 / D67 / ATCC BAA-1060): pckA (B9KD79)
- Candida albicans (Yeast): PCK1 (O13434)
- Candida glabrata (strain ATCC 2001 / BCRC 20586 / JCM 3761 / NBRC 0622 / NRRL Y-65 / CBS 138) (Yeast) (Nakaseomyces glabratus): PCK1 (Q6FRR0)
- Cereibacter sphaeroides (strain ATCC 17023 / DSM 158 / JCM 6121 / CCUG 31486 / LMG 2827 / NBRC 12203 / NCIMB 8253 / ATH 2.4.1.) (Rhodobacter sphaeroides): pckA (Q3J5V6)
- Cereibacter sphaeroides (strain ATCC 17025 / ATH 2.4.3) (Rhodobacter sphaeroides): pckA (A4WVP0)
- Cereibacter sphaeroides (strain ATCC 17029 / ATH 2.4.9) (Rhodobacter sphaeroides): pckA (A3PGG3)
- Chelativorans sp. (strain BNC1): pckA (Q11CK2)
- Christiangramia forsetii (strain DSM 17595 / CGMCC 1.15422 / KT0803) (Gramella forsetii): pckA (A0LXJ9)
- Citrobacter koseri (strain ATCC BAA-895 / CDC 4225-83 / SGSC4696): pckA (A8AQV7)
- Colwellia psychrerythraea (strain 34H / ATCC BAA-681) (Vibrio psychroerythus): pckA (Q47VD0)
- Coxiella burnetii (strain CbuG_Q212) (Coxiella burnetii (strain Q212)): pckA (B6J3V5)
- Coxiella burnetii (strain CbuK_Q154) (Coxiella burnetii (strain Q154)): pckA (B6J6M2)
- Coxiella burnetii (strain Dugway 5J108-111): pckA (A9KDE5)
- Coxiella burnetii (strain RSA 331 / Henzerling II): pckA (A9NBT9)
- Coxiella burnetii (strain RSA 493 / Nine Mile phase I): pckA (Q83A19)
- Cronobacter sakazakii (strain ATCC BAA-894) (Enterobacter sakazakii): pckA (A7MGC5)
- Cucumis sativus (Cucumber): PCK (P42066)
- Deinococcus geothermalis (strain DSM 11300 / CIP 105573 / AG-3a): pckA (Q1IZ41)
- Deinococcus radiodurans (strain ATCC 13939 / DSM 20539 / JCM 16871 / CCUG 27074 / LMG 4051 / NBRC 15346 / NCIMB 9279 / VKM B-1422 / R1): pckA (Q9RVP6)
- Dictyostelium discoideum (Social amoeba): pckA (Q75JD5)
- Dinoroseobacter shibae (strain DSM 16493 / NCIMB 14021 / DFL 12): pckA (A8LLF2)
- Ectopseudomonas mendocina (strain ymp) (Pseudomonas mendocina): pckA (A4XP75)
- Edwardsiella ictaluri (strain 93-146): pckA (C5BGS4)
- Enterobacter sp. (strain 638): pckA (A4WFJ1)
- Eremothecium gossypii (strain ATCC 10895 / CBS 109.51 / FGSC 9923 / NRRL Y-1056) (Yeast) (Ashbya gossypii): PCK1 (Q753M0)
- Erwinia tasmaniensis (strain DSM 17950 / CFBP 7177 / CIP 109463 / NCPPB 4357 / Et1/99): pckA (B2VJU9)
- Escherichia coli (strain 55989 / EAEC): pckA (B7L4T1)
- Escherichia coli (strain ATCC 8739 / DSM 1576 / NBRC 3972 / NCIMB 8545 / WDCM 00012 / Crooks): pckA (B1IP62)
- Escherichia coli (strain K12 / DH10B): pckA (B1X750)
- Escherichia coli (strain K12 / MC4100 / BW2952): pckA (C4ZUQ8)
- Escherichia coli (strain K12): pckA (P22259)
- Escherichia coli (strain SE11): pckA (B6I2W3)
- Escherichia coli (strain SMS-3-5 / SECEC): pckA (B1LHK1)
- Escherichia coli O127:H6 (strain E2348/69 / EPEC): pckA (B7UKA7)
- Escherichia coli O139:H28 (strain E24377A / ETEC): pckA (A7ZST1)
- Escherichia coli O157:H7: pckA (Q8X733)
- Escherichia coli O157:H7 (strain EC4115 / EHEC): pckA (B5YTV3)
- Escherichia coli O17:K52:H18 (strain UMN026 / ExPEC): pckA (B7NE08)
- Escherichia coli O1:K1 / APEC: pckA (A1AGS9)
- Escherichia coli O45:K1 (strain S88 / ExPEC): pckA (B7MDM9)
- Escherichia coli O6:H1 (strain CFT073 / ATCC 700928 / UPEC): pckA (Q8FCU4)
- Escherichia coli O6:K15:H31 (strain 536 / UPEC): pckA (Q0TC64)
- Escherichia coli O7:K1 (strain IAI39 / ExPEC): pckA (B7NMG6)
- Escherichia coli O8 (strain IAI1): pckA (B7M1V7)
- Escherichia coli O81 (strain ED1a): pckA (B7N136)
- Escherichia coli O9:H4 (strain HS): pckA (A8A5L1)
- Escherichia fergusonii (strain ATCC 35469 / DSM 13698 / CCUG 18766 / IAM 14443 / JCM 21226 / LMG 7866 / NBRC 102419 / NCTC 12128 / CDC 0568-73): pckA (B7LSA4)
- Flavobacterium johnsoniae (strain ATCC 17061 / DSM 2064 / JCM 8514 / BCRC 14874 / CCUG 350202 / NBRC 14942 / NCIMB 11054 / UW101) (Cytophaga johnsonae): pckA (A5FK68)
- Fusobacterium nucleatum subsp. nucleatum (strain ATCC 25586 / DSM 15643 / BCRC 10681 / CIP 101130 / JCM 8532 / KCTC 2640 / LMG 13131 / VPI 4355): pckA (Q8REI2)
- Geobacillus kaustophilus (strain HTA426): pckA (Q5KW01)
- Geobacillus thermodenitrificans (strain NG80-2): pckA (A4IRZ2)
- Geobacter metallireducens (strain ATCC 53774 / DSM 7210 / GS-15): pckA (Q39QU2)
- Geobacter sp. (strain M21): pckA (C6E0Y2)
- Geotalea uraniireducens (strain Rf4) (Geobacter uraniireducens): pckA (A5GBF9)
- Gillisella ampelina (strain ATCC BAA-846 / DSM 112012 / S4) (Agrobacterium vitis): pckA (B9JXX4)
- Glaesserella parasuis serovar 5 (strain SH0165) (Haemophilus parasuis): pckA (B8F4W1)
- Haemophilus ducreyi (strain 35000HP / ATCC 700724): pckA (Q7VLT3)
- Haemophilus influenzae (strain 86-028NP): pckA (Q4QM91)
- Haemophilus influenzae (strain ATCC 51907 / DSM 11121 / KW20 / Rd): pckA (P43923)
- Haemophilus influenzae (strain PittEE): pckA (A5UDR5)
- Haemophilus influenzae (strain PittGG): pckA (A5UHW1)
- Hahella chejuensis (strain KCTC 2396): pckA (Q2SPF9)
- Halalkalibacterium halodurans (strain ATCC BAA-125 / DSM 18197 / FERM 7344 / JCM 9153 / C-125) (Bacillus halodurans): pckA (Q9K7Q7)
- Hamiltonella defensa subsp. Acyrthosiphon pisum (strain 5AT): pckA (C4K3J5)
- Histophilus somni (strain 129Pt) (Haemophilus somnus): pckA (Q0I554)
- Histophilus somni (strain 2336) (Haemophilus somnus): pckA (B0UWS7)
- Idiomarina loihiensis (strain ATCC BAA-735 / DSM 15497 / L2-TR): pckA (Q5QUN4)
- Kluyveromyces lactis (strain ATCC 8585 / CBS 2359 / DSM 70799 / NBRC 1267 / NRRL Y-1140 / WM37) (Yeast) (Candida sphaerica): PCK1 (O43112)
- Lachnospira eligens (strain ATCC 27750 / DSM 3376 / VPI C15-48 / C15-B4) (Eubacterium eligens): pckA (C4Z0Q6)
- Leptospira biflexa serovar Patoc (strain Patoc 1 / ATCC 23582 / Paris): pckA (B0SPF0)
- Leptospira biflexa serovar Patoc (strain Patoc 1 / Ames): pckA (B0SFJ3)
- Leptospira interrogans serogroup Icterohaemorrhagiae serovar Lai (strain 56601): pckA (Q8F9E4)
- Leptospira interrogans serogroup Icterohaemorrhagiae serovar copenhageni (strain Fiocruz L1-130): pckA (Q72VT0)
- Lysinibacillus sphaericus (strain C3-41): pckA (B1HXZ6)
- Mannheimia succiniciproducens (strain KCTC 0769BP / MBEL55E): pckA (Q65Q60)
- Maricaulis maris (strain MCS10) (Caulobacter maris): pckA (Q0AQP4)
- Marinobacter nauticus (strain ATCC 700491 / DSM 11845 / VT8) (Marinobacter aquaeolei): pckA (A1U754)
- Mesorhizobium japonicum (strain LMG 29417 / CECT 9101 / MAFF 303099) (Mesorhizobium loti (strain MAFF 303099)): pckA (Q98CL7)
- Methylobacterium nodulans (strain LMG 21967 / CNCM I-2342 / ORS 2060): pckA (B8IMT2)
- Methylobacterium radiotolerans (strain ATCC 27329 / DSM 1819 / JCM 2831 / NBRC 15690 / NCIMB 10815 / 0-1): pckA (B1M6N5)
- Methylobacterium sp. (strain 4-46): pckA (B0UFE2)
- Methylorubrum extorquens (strain CM4 / NCIMB 13688) (Methylobacterium extorquens): pckA (B7KVW8)
- Methylorubrum extorquens (strain PA1) (Methylobacterium extorquens): pckA (A9W382)
- Methylorubrum populi (strain ATCC BAA-705 / NCIMB 13946 / BJ001) (Methylobacterium populi): pckA (B1ZG99)
- Moorella thermoacetica (strain ATCC 39073 / JCM 9320): pckA1 (Q2RKS7), pckA2 (Q2RH96)
- Neurospora crassa (strain ATCC 24698 / 74-OR23-1A / CBS 708.71 / DSM 1257 / FGSC 987): acu-6 (Q7RVS9)
- Nitratiruptor sp. (strain SB155-2): pckA (A6Q102)
- Nitrobacter hamburgensis (strain DSM 10229 / NCIMB 13809 / X14): pckA (Q1QR12)
- Nitrobacter winogradskyi (strain ATCC 25391 / DSM 10237 / CIP 104748 / NCIMB 11846 / Nb-255): pckA (Q3SVS4)
- Novosphingobium aromaticivorans (strain ATCC 700278 / DSM 12444 / CCUG 56034 / CIP 105152 / NBRC 16084 / F199): pckA (Q2G480)
- Oceanobacillus iheyensis (strain DSM 14371 / CIP 107618 / JCM 11309 / KCTC 3954 / HTE831): pckA (Q8EP04)
- Parabacteroides distasonis (strain ATCC 8503 / DSM 20701 / CIP 104284 / JCM 5825 / NCTC 11152): pckA (A6LFQ4)
- Paracoccus denitrificans (strain Pd 1222): pckA (A1B5Z2)
- Parvibaculum lavamentivorans (strain DS-1 / DSM 13023 / NCIMB 13966): pckA (A7HP99)
- Pasteurella multocida (strain Pm70): pckA (Q9CKR4)
- Pectobacterium atrosepticum (strain SCRI 1043 / ATCC BAA-672) (Erwinia carotovora subsp. atroseptica): pckA (Q6CZP5)
- Pectobacterium carotovorum subsp. carotovorum (strain PC1): pckA (C6DGE8)
- Pelobacter propionicus (strain DSM 2379 / NBRC 103807 / OttBd1): pckA (A1AV24)
- Photobacterium profundum (strain SS9): pckA (Q6LLS2)
- Photorhabdus laumondii subsp. laumondii (strain DSM 15139 / CIP 105565 / TT01) (Photorhabdus luminescens subsp. laumondii): pckA (Q7NA45)
- Porphyromonas gingivalis (strain ATCC 33277 / DSM 20709 / CIP 103683 / JCM 12257 / NCTC 11834 / 2561): pckA (B2RHV8)
- Porphyromonas gingivalis (strain ATCC BAA-308 / W83): pckA (Q7MU78)
- Proteus mirabilis (strain HI4320): pckA (B4F025)
- Pseudoalteromonas translucida (strain TAC 125): pckA (Q3ILP3)
- Pseudomonas aeruginosa (strain ATCC 15692 / DSM 22644 / CIP 104116 / JCM 14847 / LMG 12228 / 1C / PRS 101 / PAO1): pckA (Q9HTZ7)
- Pseudomonas aeruginosa (strain LESB58): pckA (B7V3T9)
- Pseudomonas aeruginosa (strain UCBPP-PA14): pckA (Q02EH2)
- Pseudomonas entomophila (strain DSM 28517 / CCUG 61470 / CECT 7985 / L48): pckA (Q1IGK1)
- Pseudomonas fluorescens (strain ATCC BAA-477 / NRRL B-23932 / Pf-5): pckA (Q4KK03)
- Pseudomonas fluorescens (strain Pf0-1): pckA (Q3KJP4)
- Pseudomonas fluorescens (strain SBW25): pckA (C3K4J5)
- Pseudomonas paraeruginosa (strain DSM 24068 / PA7) (Pseudomonas aeruginosa (strain PA7)): pckA (A6VDW7)
- Pseudomonas putida (strain ATCC 700007 / DSM 6899 / JCM 31910 / BCRC 17059 / LMG 24140 / F1): pckA (A5VX32)
- Pseudomonas putida (strain GB-1): pckA (B0KI05)
- Pseudomonas putida (strain W619): pckA (B1JET1)
- Pseudomonas savastanoi pv. phaseolicola (strain 1448A / Race 6) (Pseudomonas syringae pv. phaseolicola (strain 1448A / Race 6)): pckA (Q48BY7)
- Pseudomonas syringae pv. syringae (strain B728a): pckA (Q500D1)
- Pseudomonas syringae pv. tomato (strain ATCC BAA-871 / DC3000): pckA (Q88AZ4)
- Rhizobium etli (strain ATCC 51251 / DSM 11541 / JCM 21823 / NBRC 15573 / CFN 42): pckA (Q2KE66)
- Rhizobium etli (strain CIAT 652): pckA (B3PWH4)
- Rhizobium johnstonii (strain DSM 114642 / LMG 32736 / 3841) (Rhizobium leguminosarum bv. viciae): pckA (Q1MNG2)
- Rhizobium leguminosarum bv. trifolii (strain WSM2304): pckA (B5ZV86)
- Rhizobium meliloti (strain 1021) (Ensifer meliloti) (Sinorhizobium meliloti): pckA (P43085)
- Rhizobium rhizogenes (strain K84 / ATCC BAA-868) (Agrobacterium radiobacter): pckA (B9JG59)
- Rhodopseudomonas palustris (strain ATCC BAA-98 / CGA009): pckA (Q9ZNH4)
- Rhodopseudomonas palustris (strain BisA53): pckA (Q07TF9)
- Rhodopseudomonas palustris (strain BisB18): pckA (Q21BR2)
- Rhodopseudomonas palustris (strain BisB5): pckA (Q13E86)
- Rhodopseudomonas palustris (strain HaA2): pckA (Q2J2Y8)
- Rhodopseudomonas palustris (strain TIE-1): pckA (B3Q999)
- Roseobacter denitrificans (strain ATCC 33942 / OCh 114) (Erythrobacter sp. (strain OCh 114)) (Roseobacter denitrificans): pckA (Q16AH6)
- Rubrobacter xylanophilus (strain DSM 9941 / JCM 11954 / NBRC 16129 / PRD-1): pckA (Q1AY78)
- Ruegeria pomeroyi (strain ATCC 700808 / DSM 15171 / DSS-3) (Silicibacter pomeroyi): pckA (Q5LVJ2)
- Ruegeria sp. (strain TM1040) (Silicibacter sp.): pckA (Q1GDU2)
- Saccharomyces cerevisiae (strain ATCC 204508 / S288c) (Baker's yeast): PCK1 (P10963)
- Salinibacter ruber (strain DSM 13855 / M31): pckA1 (Q2S1I3), pckA2 (Q2S008)
- Salmonella agona (strain SL483): pckA (B5F8L6)
- Salmonella arizonae (strain ATCC BAA-731 / CDC346-86 / RSK2980): pckA (A9MMC5)
- Salmonella choleraesuis (strain SC-B67): pckA (Q57IX4)
- Salmonella dublin (strain CT_02021853): pckA (B5FJS1)
- Salmonella enteritidis PT4 (strain P125109): pckA (B5R360)
- Salmonella gallinarum (strain 287/91 / NCTC 13346): pckA (B5R7L4)
- Salmonella heidelberg (strain SL476): pckA (B4TKS6)
- Salmonella newport (strain SL254): pckA (B4SVK3)
- Salmonella paratyphi A (strain AKU_12601): pckA (B5BHF8)
- Salmonella paratyphi A (strain ATCC 9150 / SARB42): pckA (Q5PLX8)
- Salmonella paratyphi B (strain ATCC BAA-1250 / SPB7): pckA (A9MT72)
- Salmonella paratyphi C (strain RKS4594): pckA (C0Q0H5)
- Salmonella schwarzengrund (strain CVM19633): pckA (B4TY59)
- Salmonella typhi: pckA (Q8Z216)
- Salmonella typhimurium (strain LT2 / SGSC1412 / ATCC 700720): pckA (P41033)
- Selenomonas ruminantium: pckA (O83023)
- Shewanella amazonensis (strain ATCC BAA-1098 / SB2B): pckA (A1S1X0)
- Shewanella baltica (strain OS155 / ATCC BAA-1091): pckA (A3DAB2)
- Shewanella baltica (strain OS185): pckA (A6WHM7)
- Shewanella baltica (strain OS195): pckA (A9KVC7)
- Shewanella baltica (strain OS223): pckA (B8E3X7)
- Shewanella denitrificans (strain OS217 / ATCC BAA-1090 / DSM 15013): pckA (Q12T12)
- Shewanella frigidimarina (strain NCIMB 400): pckA (Q089V1)
- Shewanella halifaxensis (strain HAW-EB4): pckA (B0TMY0)
- Shewanella loihica (strain ATCC BAA-1088 / PV-4): pckA (A3QJ41)
- Shewanella oneidensis (strain ATCC 700550 / JCM 31522 / CIP 106686 / LMG 19005 / NCIMB 14063 / MR-1): pckA (Q8EKD3)
- Shewanella pealeana (strain ATCC 700345 / ANG-SQ1): pckA (A8GYT2)
- Shewanella piezotolerans (strain WP3 / JCM 13877): pckA (B8CH32)
- Shewanella putrefaciens (strain CN-32 / ATCC BAA-453): pckA (A4YBE7)
- Shewanella sediminis (strain HAW-EB3): pckA (A8G1J1)
- Shewanella sp. (strain ANA-3): pckA (A0KRH2)
- Shewanella sp. (strain MR-4): pckA (Q0HNY4)
- Shewanella sp. (strain MR-7): pckA (Q0I0F2)
- Shewanella sp. (strain W3-18-1): pckA (A1RPC2)
- Shewanella woodyi (strain ATCC 51908 / MS32): pckA (B1KN33)
- Shigella boydii serotype 18 (strain CDC 3083-94 / BS512): pckA (B2U3L1)
- Shigella boydii serotype 4 (strain Sb227): pckA (Q31VN1)
- Shigella dysenteriae serotype 1 (strain Sd197): pckA (Q32AL7)
- Shigella flexneri: pckA (Q83J96)
- Shigella flexneri serotype 5b (strain 8401): pckA (Q0SZR5)
- Shigella sonnei (strain Ss046): pckA (Q3YWM2)
- Shouchella clausii (strain KSM-K16) (Alkalihalobacillus clausii): pckA (Q5WDZ7)
- Sinorhizobium fredii (strain NBRC 101917 / NGR234): pckA (P43086)
- Sinorhizobium medicae (strain WSM419) (Ensifer medicae): pckA (A6UEJ7)
- Sodalis glossinidius (strain morsitans): pckA (Q2NQI3)
- Staphylococcus aureus: pckA (P0C1S4)
- Staphylococcus aureus (strain COL): pckA (Q5HEY8)
- Staphylococcus aureus (strain JH1): pckA (A6U2Q2)
- Staphylococcus aureus (strain JH9): pckA (A5ITV7)
- Staphylococcus aureus (strain MRSA252): pckA (Q6GFR5)
- Staphylococcus aureus (strain MSSA476): pckA (Q6G8E2)
- Staphylococcus aureus (strain MW2): pckA (Q8NVZ8)
- Staphylococcus aureus (strain Mu3 / ATCC 700698): pckA (A7X3N3)
- Staphylococcus aureus (strain Mu50 / ATCC 700699): pckA (P0A0B3)
- Staphylococcus aureus (strain N315): pckA (P99128)
- Staphylococcus aureus (strain NCTC 8325 / PS 47): pckA (Q2G1W2)
- Staphylococcus aureus (strain Newman): pckA (A6QHX1)
- Staphylococcus aureus (strain USA300 / TCH1516): pckA (A8Z4L3)
- Staphylococcus aureus (strain USA300): pckA (Q2FFV5)
- Staphylococcus aureus (strain bovine RF122 / ET3-1): pckA (Q2YTK0)
- Staphylococcus carnosus (strain TM300): pckA (B9DN20)
- Staphylococcus epidermidis (strain ATCC 12228 / FDA PCI 1200): pckA (Q8CS25)
- Staphylococcus epidermidis (strain ATCC 35984 / DSM 28319 / BCRC 17069 / CCUG 31568 / BM 3577 / RP62A): pckA (Q5HNB7)
- Staphylococcus haemolyticus (strain JCSC1435): pckA (Q4L7C9)
- Staphylococcus saprophyticus subsp. saprophyticus (strain ATCC 15305 / DSM 20229 / NCIMB 8711 / NCTC 7292 / S-41): pckA (Q49YL7)
- Sulfurimonas denitrificans (strain ATCC 33889 / DSM 1251) (Thiomicrospira denitrificans (strain ATCC 33889 / DSM 1251)): pckA (Q30PV8)
- Thermus thermophilus (strain ATCC 27634 / DSM 579 / HB8): pckA (Q5SLL5)
- Thermus thermophilus (strain ATCC BAA-163 / DSM 7039 / HB27): pckA (Q72GY7)
- Trypanosoma brucei brucei: P13735
- Trypanosoma cruzi: PEPCK (P51058)
- Urochloa panicoides (Panic liverseed grass): PCK1 (P49292), PCK2 (Q9XFA2)
- Vibrio atlanticus (strain LGP32) (Vibrio splendidus (strain Mel32)): pckA (B7VHF2)
- Vibrio campbellii (strain ATCC BAA-1116): pckA (A7MZB2)
- Vibrio cholerae serotype O1 (strain ATCC 39315 / El Tor Inaba N16961): pckA (Q9KNK0)
- Vibrio cholerae serotype O1 (strain ATCC 39541 / Classical Ogawa 395 / O395): pckA (A5F4Q4)
- Vibrio cholerae serotype O1 (strain M66-2): pckA (C3LSG5)
- Vibrio parahaemolyticus serotype O3:K6 (strain RIMD 2210633): pckA (Q87TE1)
- Vibrio vulnificus (strain CMCP6): pckA (Q8DDS6)
- Vibrio vulnificus (strain YJ016): pckA (Q7MQ03)
- Wigglesworthia glossinidia brevipalpis: pckA (Q8D1X9)
- Yersinia enterocolitica serotype O:8 / biotype 1B (strain NCTC 13174 / 8081): pckA (A1JSE7)
- Yersinia pestis: pckA (Q8ZJG9)
- Yersinia pestis (strain Pestoides F): pckA (A4TGS8)
- Yersinia pestis bv. Antiqua (strain Angola): pckA (A9R4C2)
- Yersinia pestis bv. Antiqua (strain Antiqua): pckA (Q1C2M9)
- Yersinia pestis bv. Antiqua (strain Nepal516): pckA (Q1CCM6)
- Yersinia pseudotuberculosis serotype I (strain IP32953): pckA (Q664K7)
- Yersinia pseudotuberculosis serotype IB (strain PB1/+): pckA (B2K5U8)
- Yersinia pseudotuberculosis serotype O:1b (strain IP 31758): pckA (A7FNU8)
- Yersinia pseudotuberculosis serotype O:3 (strain YPIII): pckA (B1JI04)
- Zea mays (Maize): Q9SLZ0
